RHOBTB2 GTPase cycle

Organism: Homo sapiens
Source: Reactome R-HSA-9013418

RHOBTB2 is an atypical member of the RHO GTPase family that is predicted not to cycle between a GTP-bound form and a GDP-bound form (Berthold et al. 2008). RHOBTB family proteins, in contrast to other RHO GTPases, possess other conserved domains in addition to the GTPase domain. The GTPase domain at the N terminus is followed by a proline rich region, a tandem of two BTB (broad complex, tramtrack, bric à brac) domains, and a conserved C terminal BACK (BTB and C terminal Kelch) domain (Berthold et al. 2008, Ji and Rivero 2016). RHOBTB proteins can form homo- and heterodimers, but the role of dimerization in RHOBTB function is not known (Berthold et al. 2008, Ji and Rivero 2016). RHOBTB2 is usually expressed weakly (Berthold et al. 2008), at a lower level than RHOBTB1 (Ji and Rivero 2016). Relatively high levels of RHOBTB2 can be detected in neural and cardiac tissues (Berthold et al. 2016). RHOBTB2 is involved in COP9 signalosome-regulated and CUL3-dependent protein ubiquitination (Berthold et al. 2008; Ji and Rivero 2016). RHOBTB2 suppresses cellular proliferation and promotes apoptosis (Ji and Rivero 2016). RHOBTB2 takes part in vesicle transport (Ji and Rivero 2016). RHOBTB2 was initially discovered as the gene homozygously deleted in breast cancer and was named DBC2 (deleted in breast cancer 2) (Berthold et al. 2008). RHOBTB2 level is decreased in many tumor types and it is proposed to act as a tumor suppressor. Genomic deletions and a small number of pathogenic mutations in RHOBTB2 have been reported in cancer (Berthold et al. 2008; Ji and Rivero 2016). Mutations of RHOBTB2 that result in impaired interaction with CUL3 have been found to cause epileptic encephalopathy (Belal et al. 2018).
References, PMID: 27314390, 31871319, 18298893, 29768694

Part of: RHOBTB GTPase Cycle

Steps in order:

Step 1. RHOBTB2 binds GTP
Inputs: GTP [cytosol] + RhoBTB2 [endosome membrane]
Outputs: RHOBTB2:GTP [endosome membrane]
Catalyst: HSP90:CDC37 [cytosol], protein folding chaperone
RHOBTB2 binds to GTP, but does not switch between GDP- and GTP-bound states (Manjarrez et al. 2014). ATP-dependent protein folding chaperone activity of the HSP90:CDC37 complex and binding of RHOBTB2 to the HSP90:CDC37 complex enables RHOBTB2 to bind GTP (Manjarrez et al. 2014). There are no known RHOBTB2 GAPs - DEBDC1B was reported to bind RHOBTB2 by Bagci et al. 2020, but its RHOBTB2-directed GAP activity has not been tested.
Where:
  RHOBTB2:GTP = complex of GTP, RhoBTB2
  HSP90:CDC37 = complex of HSP90 dimer, CDC37
  HSP90 dimer = complex of 2 HSP90AA1,HSP90AB1
  HSP90AA1,HSP90AB1 = any of HSP90AA1(2-732), HSP90AB1(2-724)
References, PMID: 31871319, 24608665
Leads to: step 2

Step 2. RHOBTB2 binds interacting proteins at the endosome membrane
Inputs: RHOBTB2 interacting proteins [cytosol] + RHOBTB2:GTP [endosome membrane]
Outputs: RHOBTB2:GTP:RHOBTB2 interacting proteins [endosome membrane]
RHOBTB2, like the other RHOBTB family member, RHOBTB1, and the divergent RHOBTB3 which does not belong to the RHO superfamily, binds CUL3 (cullin-3) (Berthold et al. 2008), a core component of BTB-CUL3-RBX1 E3 ubiquitin ligase complexes. Binding of GTP to RHOBTB2, facilitated by the HSP90 chaperone complex, enables binding of RHOBTB2 to CUL3 (Manjarrez et al. 2014). RHOBTB2 is thought to act as the regulatory BTB component of the BTB-CUL3-RBX1 complex by recruiting target proteins for ubiquitination and subsequent proteasome-mediated degradation (Wilkins et al. 2004). RHOBTB2 is a substrate adaptor for Musashi 2 (MSI2), targeting it to CUL3 complexes for ubiquitination and proteasomal degradation, thus suppressing tumorigenesis (Choi et al. 2017).
The following candidate RHOBTB2 interactors have been discovered in the high throughput screen by Bagci et al. 2020:
ACTG1 (Bagci et al. 2020)
ACTN1 (Bagci et al. 2020)
CCT2 (Bagci et al. 2020)
CCT6A (Bagci et al. 2020)
CCT7 (Bagci et al. 2020)
DBN1 (Bagci et al. 2020)
DDX39B (Bagci et al. 2020)
HNRNPC (Bagci et al. 2020)
MYO6 (Bagci et al. 2020)
PHIP (Bagci et al. 2020)
RBMX (Bagci et al. 2020)
SRRM1 (Bagci et al. 2020)
STK38 (Bagci et al. 2020)
TMOD3 (Bagci et al. 2020)
TRA2B (Bagci et al. 2020)
TWF1 (Bagci et al. 2020)
TXNL1 (Bagci et al. 2020).
Some of these interactors are part of the CCT chaperone complex (CCT2, CCT6A and CCT7), some are related to the actin cytoskeleton (ACTG1, ACTN1, DBN1, MYO6, TMOD3 and TWF1), or RNA splicing and export (DDX39B, HNRNPC, RBMX and SRRM1).
Where:
  RHOBTB2 interacting proteins = any of CUL3, MSI2, ACTG1, ACTN1, CCT2, CCT6A, CCT7, DBN1, DDX39B, HNRNPC, MYO6, PHIP, RBMX, SRRM1, STK38, Tmod3, TRA2B, TWF1, TXNL1
  RHOBTB2:GTP:RHOBTB2 interacting proteins = complex of RHOBTB2 interacting proteins, RHOBTB2:GTP
References, PMID: 31871319, 24608665, 27941885, 15107402, 18835386

Members (23): ACTG1, ACTN1, CCT2, CCT6A, CCT7, CDC37, CUL3, DBN1, DDX39B, HNRNPC, HSP90AA1, HSP90AB1, MSI2, MYO6, PHIP, RBMX, RHOBTB2, SRRM1, STK38, TMOD3, TRA2B, TWF1, TXNL1